ModelSEED biochemistry: compounds

4-Bromophenyl acetate (cpd01971): formula C8H6BrO2, charge -1, mass 214.0; SMILES O=C([O-])Cc1ccc(Br)cc1; InChIKey QOWSWEBLNVACCL-UHFFFAOYSA-M; synonyms 4-Bromophenylacetate; 4-Bromophenylacetic acid; KEGG C03076
4-Hydroxyhydratropate (cpd01975): formula C9H9O3, charge -1, mass 165.0; SMILES CC(C(=O)[O-])c1ccc(O)cc1; InChIKey ZHMMPVANGNPCBW-UHFFFAOYSA-M; synonyms 2-(4-hydroxyphenyl)propanoate; 2-(4-hydroxyphenyl)propanoic acid; KEGG C03080; MetaCyc CPD-24036; reaction: O2 + H+ + 4-Hydroxyhydratropate + NADH-P-OR-NOP <=> H2O + 2-Methylhomogentisate + NAD-P-OR-NOP (rxn59732)
4-Substituted aniline (cpd01978): formula C6H6NR, charge 0, mass 93.0; SMILES *c1ccc(N)cc1; KEGG C03084
Coprostan-3-one (cpd01983): formula C27H46O, charge 0, mass 386.0; SMILES CC(C)CCC[C@@H](C)[C@H]1CC[C@H]2[C@@H]3CC[C@@H]4CC(=O)CC[C@]4(C)[C@H]3CC[C@]12C; InChIKey PESKGJQREUXSRR-JDIFZLMISA-N; synonyms 5beta-Cholestan-3-one; 5beta-cholestan-3-one; beta-cholestan-3-one; KEGG C03091; MetaCyc CPD-1082; ChEBI 16074; reaction: NADP + Coprostan-3-one <=> NADPH + H+ + Cholestenone (rxn01900)
N-Aminoacyl-L-histidine (cpd01986): formula C7H7RN3O3-, charge -1, mass 182.0; SMILES *C(=O)N[C@@H](Cc1c[nH]cn1)C(=O)[O-]; KEGG C03095
Aromatic hydroxy acid (cpd01987): formula C7H5O2, charge -1, mass 121.0
Aryl beta-D-glucoside (cpd01988): formula C12H16O6, charge 0, mass 256.0; SMILES OC[C@H]1O[C@@H](Oc2ccccc2)[C@H](O)[C@@H](O)[C@@H]1O; InChIKey NEZJDVYDSZTRFS-RMPHRYRLSA-N; synonyms Phenyl beta-D-glucopyranoside; Phenylglucoside; phenyl-beta-D-glucoside; KEGG C03097, C11611; MetaCyc CPD0-1667; reaction: UDP-glucose + Phenol => UDP + H+ + Aryl beta-D-glucoside (rxn00923)
Cyclobutadipyrimidine (cpd01990): formula C18H32N4O12P2, charge -2, mass 558.0; synonyms Cyclobutadipyrimidine (in DNA); KEGG C03103; reaction: Cyclobutadipyrimidine <=> 8 H+ + 2 Pyrimidine 5'-deoxynucleotide (rxn00027)
D-Threose 4-phosphate (cpd01994): formula C4H7O7P, charge -2, mass 199.0; SMILES O=C[C@@H](O)[C@H](O)COP(=O)([O-])[O-]; InChIKey NGHMDNPXVRFFGS-QWWZWVQMSA-L; synonyms (2R,3S)-2,3-dihydroxy-4-oxobutyl dihydrogen phosphate; 4-O-phosphono-D-threose; KEGG C03109; MetaCyc CPD-24926; reaction: D-Erythrose4-phosphate <=> D-Threose 4-phosphate (rxn59533)
Diisopropyl phosphate (cpd01996): formula C6H14O4P, charge -1, mass 181.0; SMILES CC(C)OP(=O)([O-])OC(C)C; InChIKey WZPMZMCZAGFKOC-UHFFFAOYSA-M; synonyms 2-(hydroxy-isopropoxy-phosphinoyl)oxypropane; bis(propan-2-yl) phosphate; diisopropyl phosphate anion; KEGG C03113; MetaCyc DIISOPROPYL-PHOSPHATE; ChEBI 57896; reaction: H2O + Isoflurophate => 2 H+ + F- + Diisopropyl phosphate (rxn01118)
Farnesyl triphosphate (cpd01998): formula C15H25O10P3, charge -4, mass 459.0; SMILES CC(C)=CCC/C(C)=C/CC/C(C)=C/COP(=O)([O-])OP(=O)([O-])OP(=O)([O-])[O-]; InChIKey QIOOKVHMPPJVHS-YFVJMOTDSA-J; synonyms (2E,6E)-3,7,11-trimethyl-2,6,10-dodecatrien-1-yl triphosphate; (2E,6E)-farnesyl triphosphate; farnesyl triphosphate tetraanion; KEGG C03115; MetaCyc CPD-491; ChEBI 61563; reaction: ATP + Farnesyldiphosphate <=> ADP + Farnesyl triphosphate (rxn01655)
Glycerophosphodiester (cpd02000): formula C3H7O6PR, charge -1, mass 171.0; SMILES *OP(=O)([O-])OC[C@H](O)CO; synonyms a sn-glycero-3-phosphodiester; sn-glycero-3-phosphoester(1-); KEGG C03120; ChEBI 83408; reaction: H2O + Glycerophosphodiester <=> Alcohol + H+ + Glycerol-3-phosphate (rxn00622)
Glycoprotein inositol (cpd02001): formula C34H56N4O24, charge 0, mass 904.0; KEGG C03121; reaction: H2O + Glycoprotein phosphatidylinositol <=> Glycoprotein inositol + 1,2-diacyl-sn-glycerol 3-phosphate (rxn06604)
Haloaromatic compound (cpd02002): formula C6H5R, charge 0, mass 78.0; SMILES *c1ccccc1; KEGG C03122
L-Aspartylhydroxamate (cpd02003): formula C4H8N2O4, charge 0, mass 148.0; SMILES [NH3+][C@@H](CC(=O)NO)C(=O)[O-]; InChIKey ZBYVTTSIVDYQSO-REOHCLBHSA-N; synonyms (2S)-2-ammonio-4-(hydroxyamino)-4-oxobutanoate; (2S)-2-azaniumyl-3-(hydroxycarbamoyl)propanoate; (2S)-2-azaniumyl-4-(hydroxyamino)-4-oxobutanoate; beta-L-Aspartylhydroxamate; beta-L-aspartylhydroxamate; KEGG C03124; MetaCyc CPD-11551; ChEBI 58902; reaction: H+ + L-Asparagine + Hydroxylamine => NH3 + L-Aspartylhydroxamate (rxn01083)
L-Iduronate 2-sulfate (cpd02004): formula C6H8O10S, charge -2, mass 272.0; SMILES O=C([O-])[C@@H]1OC(O)[C@H](OS(=O)(=O)[O-])[C@@H](O)[C@@H]1O; InChIKey COJBCAMFZDFGFK-HNFCZKTMSA-L; KEGG C03126
DMF (cpd02005): formula C3H7NO, charge 0, mass 73.0; SMILES CN(C)C=O; InChIKey ZMXDDKWLCZADIW-UHFFFAOYSA-N; synonyms Dimethylformamide; N,N-Dimethylformamide; N,N-Dimethylmethanamide; N,N-dimethylformamide; N-Formyldimethylamine; KEGG C03134; MetaCyc CPD-581; ChEBI 17741; reaction: H2O + DMF => Formate + (CH3)2NH (rxn01817)
N-Amidino-L-aspartate (cpd02008): formula C5H8N3O4, charge -1, mass 174.0; SMILES NC(=[NH2+])N[C@@H](CC(=O)[O-])C(=O)[O-]; InChIKey VVHOUVWJCQOYGG-REOHCLBHSA-M; synonyms (2S)-2-{[amino(iminio)methyl]amino}butanedioate; N-amidino-L-aspartic acid; Guanidinosuccinic acid; N-Amidino-L-aspartic acid; guanidinosuccinic acid; KEGG C03139; MetaCyc CPD-599; ChEBI 58005; reaction: H2O + N-Amidino-L-aspartate => L-Aspartate + Urea (rxn00563)
N-Amidino-L-glutamate (cpd02009): formula C6H10N3O4, charge -1, mass 188.0; SMILES NC(=[NH2+])N[C@@H](CCC(=O)[O-])C(=O)[O-]; InChIKey RHVVRMJOHATSPD-VKHMYHEASA-M; KEGG C03140
N-Benzoylanthranilate (cpd02010): formula C14H10NO3, charge -1, mass 240.0; SMILES O=C(Nc1ccccc1C(=O)[O-])c1ccccc1; InChIKey WXVLIIDDWFGYCV-UHFFFAOYSA-M; synonyms 2-(benzoylamino)benzoate; 2-Benzoylaminobenzoic acid; 2-benzamidobenzoate; N-bezoylanthranilate; KEGG C03141; MetaCyc CPD-423; ChEBI 17331; reaction: Anthranilate + Benzoyl-CoA <=> CoA + N-Benzoylanthranilate (rxn01774)
N-Glycolyl-D-glucosamine (cpd02013): formula C8H15NO7, charge 0, mass 237.0; SMILES O=C(CO)N[C@@H]1[C@@H](O)[C@H](O)[C@@H](CO)O[C@H]1O; InChIKey KSWRTSFNOKOHBE-PNAXYBNRSA-N; KEGG C03146
N-Malonylanthranilate (cpd02014): formula C10H7NO5, charge -2, mass 221.0; SMILES O=C([O-])CC(=O)Nc1ccccc1C(=O)[O-]; InChIKey ZDSSCYCDBASEJQ-UHFFFAOYSA-L; synonyms 2-[(carboxylatoacetyl)amino]benzoate; KEGG C03147; MetaCyc CPD-422; ChEBI 16872; reaction: Malonyl-CoA + Anthranilate <=> CoA + N-Malonylanthranilate (rxn00730)
N2-Acylated Lys-CH2Cl (cpd02017): formula C8H15ClN2O2R, charge 1, mass 206.0; SMILES *C(=O)NC(CCCC[NH3+])C(=O)CCl; KEGG C03152
N6'-Acetylkanamycin-B (cpd02019): formula C20H43N5O11, charge 4, mass 529.0; SMILES CC(=O)NC[C@H]1O[C@H](O[C@H]2[C@H](O)[C@@H](O[C@H]3O[C@H](CO)[C@@H](O)[C@H]([NH3+])[C@H]3O)[C@H]([NH3+])C[C@@H]2[NH3+])[C@H]([NH3+])[C@@H](O)[C@@H]1O; InChIKey JVNRAWAXQAGKBK-HLIGCJFYSA-R; synonyms (1R,2S,3S,4R,6S)-4,6-diazaniumyl-3-[(3-azaniumyl-3-deoxy-alpha-D-glucopyranosyl)oxy]-2-hydroxycyclohexyl 6-acetamido-2-azaniumyl-2,6-dideoxy-alpha-D-glucopyranoside; N(6')-acetylkanamycin B; N(6')-acetylkanamycin B tetracation; KEGG C03154; MetaCyc N6-ACETYLKANAMYCIN-B; ChEBI 58390; reaction: Acetyl-CoA + Bekanamycin <=> CoA + H+ + N6'-Acetylkanamycin-B (rxn01379)
Phosphoguanidinoacetate (cpd02023): formula C3H6N3O5P, charge -2, mass 195.0; SMILES N=C(NCC(=O)[O-])NP(=O)([O-])O; InChIKey UUZLOPBEONRDRY-UHFFFAOYSA-L; synonyms 2-{[iminiumyl(phosphonatoamino)methyl]amino}acetate; Guanidinoacetate phosphate; N-[iminiumyl(phosphonatoamino)methyl]glycinate; Nomega-phosphoguanidinoacetate; guanidinoacetate-P; guanidinoacetate-phosphate; guanidoacetate phosphate; guanidoacetate-P; KEGG C03166; MetaCyc GUANIDINO-ACETATE-P; ChEBI 57612; reaction: ATP + Glycocyamine <=> ADP + H+ + Phosphoguanidinoacetate (rxn01877)
S-Methylthioglycolate (cpd02028): formula C3H5O2S, charge -1, mass 105.0; SMILES CSCC(=O)[O-]; InChIKey HGTBAIVLETUVCG-UHFFFAOYSA-M; synonyms (Methylthio)acetic acid; (methylsulfanyl)acetate; (methylthio)acetate anion; (methylthio)acetate(1-); (methylthio)acetic acid; S-(methylsulfanyl)glycolate; S-methylthioglycollic acid anion; [METHYLTHIO]ACETATE; KEGG C03173; MetaCyc S-METHYLTHIOGLYCOLATE; ChEBI 18071; reaction: Homocysteine + Dimethylsulfonioacetate <=> L-Methionine + H+ + S-Methylthioglycolate (rxn02901)
S-Succinylglutathione (cpd02029): formula C14H19N3O9S, charge -2, mass 405.0; SMILES [NH3+][C@@H](CCC(=O)N[C@@H](CSC(=O)CCC(=O)[O-])C(=O)NCC(=O)[O-])C(=O)[O-]; InChIKey CEWPGJBJGGBRQM-YUMQZZPRSA-L; synonyms (2S)-2-azaniumyl-5-({(2R)-1-[(carboxylatomethyl)amino]-3-[(3-carboxylatopropanoyl)sulfanyl]-1-oxopropan-2-yl}amino)-5-oxopentanoate; S-(3-carboxypropanoyl)glutathionate; S-(3-carboxylatopropanoyl)glutathionate dianion; KEGG C03174; MetaCyc CPD-549; ChEBI 57556; reaction: H2O + S-Succinylglutathione => Succinate + GSH + H+ (rxn00352)
Steroid hydroperoxide (cpd02031): formula C19H32O2, charge 0, mass 292.0; SMILES CC12CCCC1C1CCC3CC(OO)CCC3(C)C1CC2; InChIKey HJVRTUSHHWYOIN-UHFFFAOYSA-N; KEGG C03176
Streptamine phosphate (cpd02032): formula C6H15N2O7P, charge 0, mass 259.0; SMILES [NH3+][C@@H]1[C@@H](O)[C@H]([NH3+])[C@@H](O)[C@H](OP(=O)([O-])[O-])[C@H]1O; InChIKey JOZGBZPOJJCPEP-FAEUDGQSSA-N; KEGG C03177
Tetrahydroxypteridine (cpd02033): formula C6H3N4O4, charge -1, mass 196.0; SMILES O=c1[nH]c(=O)c2[n-]c(=O)c(=O)[nH]c2[nH]1; InChIKey CHUHAGUMZFDKAJ-UHFFFAOYSA-M; synonyms pteridine-2,4,6,7-tetrol; KEGG C03178; MetaCyc TETRAHYDROXYPTERIDINE; ChEBI 17410; reaction: Tetrahydroxypteridine => Xanthine-8-carboxylate (rxn02902)
Z-Gly-Pro-Leu-Gly-Pro (cpd02034): formula C28H38N5O8, charge -1, mass 572.0; SMILES CC(C)C[C@H](NC(=O)[C@@H]1CCCN1C(=O)CNC(=O)OCc1ccccc1)C(=O)NCC(=O)N1CCC[C@H]1C(=O)[O-]; InChIKey DGRDYZZPQWDRBB-FKBYEOEOSA-M; synonyms Carbobenzoxyglycyl-prolyl-leucyl-glycyl-proline; N-[(Phenylmethoxy)carbonyl]glycyl-L-prolyl-L-leucylglycyl-L-proline; KEGG C03183
Zinc protoporphyrin (cpd02035): formula C34H30N4O4Zn, charge -2, mass 623.0; SMILES C=CC1=C(C)C2=NC1=Cc1c(C)c(C=C)c3[n]1[Zn][n]1c(c(C)c(CCC(=O)[O-])c1=CC1=NC(=C3)C(C)=C1CCC(=O)[O-])=C2; InChIKey AAHFFMFJYIWDLV-RGGAHWMASA-L; synonyms Zinc protoporphyrin-9; KEGG C03184
sn-Glyceryl phosphate (cpd02037): formula C3H8O6P, charge -1, mass 171.0; reaction: Geranylgeranyl diphosphate + sn-Glyceryl phosphate <=> PPi + H+ + sn-3-O-(Geranylgeranyl)glycerol 1-phosphate (rxn02903)
(R)-10-Hydroxystearate (cpd02040): formula C18H35O3, charge -1, mass 299.0; SMILES CCCCCCCC[C@@H](O)CCCCCCCCC(=O)[O-]; InChIKey PAZZVPKITDJCPV-QGZVFWFLSA-M; synonyms (10R)-10-hydroxyoctadecanoate; (R)-10-hydroxyoctadecanoate; KEGG C03195; MetaCyc CPD-57; ChEBI 15683; reaction: (R)-10-Hydroxystearate <=> H2O + Oleate (rxn02023)
16-Dehydroprogesterone (cpd02049): formula C21H28O2, charge 0, mass 312.0; SMILES CC(=O)C1=CC[C@H]2[C@@H]3CC=C4CC(=O)CC[C@]4(C)[C@H]3CC[C@]12C; InChIKey HUCNOYBFZPBCKM-RKFFNLMFSA-N; synonyms 16,17-Didehydroprogesterone; 16,17-didehydroprogesterone; 3,20-dioxopregna-4,16-diene; Delta(4,16)-pregnadiene-3,20-dione; pregna-4,16-diene-3,20-dione; KEGG C03207; MetaCyc 16-17-DIDEHYDROPROGESTERONE; ChEBI 18204; reaction: 16alpha-Hydroxyprogesterone => H2O + 16-Dehydroprogesterone (rxn02908)
2,2'-Dihydroxybiphenyl (cpd02050): formula C12H10O2, charge 0, mass 186.0; SMILES Oc1ccccc1-c1ccccc1O; InChIKey IMHDGJOMLMDPJN-UHFFFAOYSA-N; synonyms 2,2'-biphenol; 2,2'-biphenyldiol,; 2,2'-dihydroxy-1,1'-biphenyl; 2,2'-dihydroxydiphenyl; o,o'-biphenol; o,o'-dihydroxybiphenyl; o,o'-diphenol; o-dihydroxydiphenyl; KEGG C03209; MetaCyc CPD-14144; ChEBI 28970; reaction: NADH + O2 + H+ + 2,2'-Dihydroxybiphenyl => H2O + NAD + 2,2',3-Trihydroxybiphenyl (rxn23423)
Alanopine (cpd02051): formula C6H10NO4, charge -1, mass 160.0; SMILES CC([NH2+]C(C)C(=O)[O-])C(=O)[O-]; InChIKey FIOHTMQGSFVHEZ-UHFFFAOYSA-M; synonyms 2,2'-Iminodipropanoate; 2,2'-ammoniodipropanoate; 2,2'-azaniumyldipropanoate; 2,2'-iminodipropanoate; 2,2'-iminodipropanoate anion; 2,2'-iminodipropionate(1-); 2-[(1-carboxylatoethyl)azaniumyl]propanoate; meso-N-(1-Carboxyethyl)-alanine; KEGG C03210; MetaCyc CPD-310; ChEBI 58934; reaction: H2O + NAD + Alanopine <=> NADH + Pyruvate + L-Alanine + H+ (rxn00280)